Novel insights uncover diverse mechanisms driving mevalonate pathway dependence
Targeting the Mevalonate Pathway in Cancer. Dennis Juarez, et al. Trends Cancer. ;7(6):525-540. PMC8137523, F3

Cholesterol may support early premalignant cell signaling, while strong evidence bolsters a role for protein prenylation in macropinocytosis. The cancer stem cell dependence on mevalonate pathway intermediates is mechanistically tied to a feedforward loop that promotes MYC expression and cancer stem cell maintenance. This feedforward loop can be disrupted by statin treatment. Lastly, the mesenchymal state has demonstrated a unique sensitivity to statins in various cancer models.
